SynGO synapse annotation of Cspg5
GO-CAM causal activity model. Organism: Mus musculus.
Rationale: Neuroglycan C immunoractivity is localized in Purkinje cell synapses of the five-day old cerebellum. "The cell membrane and the membranes of endoplasmic reticula were not immunostained in the other types of cell, such as granule cells and Bergmann glial cells.". p. 341 (statement of the authors). Accordingly, the protein must be postsynaptic. 24/11/2017 Pim - Based on the known transmembrane topology of the protein, the "integral component of ... membrane" term was chosen.. Experimental description: "Localization of NGC in the Purkinje cells of the five-day-old and adult mice.". p. 341, figure legend

Annotated activities:
1. activity of Cspg5 [electron microscopy, immunodetection assay: PMID 10617623]
   occurs in: postsynaptic membrane (part of glutamatergic synapse (part of cerebellum)) [PMID 10617623]

Gene products: Cspg5